Model representing cross talk between drought and pathogen stress signaling pathway from individual stress studies and its relation to shared and unique response pathway provoked under combined stress
Shared and unique responses of plants to multiple individual stresses and stress combinations: physiological and molecular mechanisms. Prachi Pandey, et al. Front Plant Sci. 2015;6:723. PMC4584981, F3

Model representing cross talk between drought and pathogen stress signaling pathway from individual stress studies and its relation to shared and unique response pathway provoked under combined stress. The two inverted triangles in the upper panel represents the drought stress (A) and biotic stress signaling pathway (B) consisting of signal perception, signal transduction, gene expression and response generation steps with the representative gene products. The inverted shape represents the general response (wide upper side) at the stress perception and signal transduction stage culminating to a specific response (tapering lower end) contributing to tolerance to a particular stress. The response of the plants to combined drought and pathogen stress consist of both the shared (responses common to drought and pathogen stress) and unique responses as represented by the triangle (C). The overall response of plants to the combined stress is governed by the key players involving ROS, Ca2+, MAPKs, and the different transcription factors as well as some unique genes regulating the tailored responses. The shared responses can be deciphered by understanding the cross talk between the drought and the pathogen stress tolerance signaling networks whereas dedicated studies are required to understand the unique responses. The yellow colored small triangle represents the responses shared between drought and combined stress whereas the blue triangle represents the responses shared between pathogen and combined stress. The overlapping area between the two small triangles represents the responses shared by the drought and pathogen stress. The red colored triangle at the apex represents the unique response under the combined stress. The blue and yellow color spheres represent the calcium and ROS molecules. The red color arrow represents the MAPK pathway. The dashed arrows indicate the cross talk wherein the red colored dashed arrows represent the suppression and blue dashed arrows represent the activation of the respective stress responsive genes. PM, plasma membrane; ABA, abscisic acid; SA, salicylic acid; JA, jasmonic acid; ET, ethylene; M, MAPK pathway; ABA dep, ABA dependent pathway; ABA indep, ABA independent pathway; DREB, dehydration responsive element binding; NAC, NAM-ATAF and CUC 6 transcription factor; ABF, ABA binding factor; AREB, ABA responsive element binding; Myb, myeloblastosis; Myc, myelocytomatosis; ERF, ethylene responsive factor; WRKY stands for the first four amino acids (tryptophan [W], arginine [R], lysine [K], and tyrosine [Y] of the heptapeptide WRKYGQK, which is the hall mark of WRKY proteins; COI1, coronatine insensitive 1; LEA, late embryogenesis; Gly, glyoxylase; dehyd, Dehydrin; PR, pathogenesis related; ROS, reactive oxygen species.

Automatic matches of the figure's words to Homo sapiens gene names (unchecked): MYB, ERF, MYC
